# Cadaverine + FADH2 + Oxygen <=> N-Hydroxycadaverine + FAD + H2O
KEGG reaction R13598

## Equation
Cadaverine + FADH2 + Oxygen <=> N-Hydroxycadaverine + FAD + H2O

## Pathways
Biosynthesis of various siderophores (map00975)
Metabolic pathways (map01100)
Biosynthesis of secondary metabolites (map01110)

## Modules
Deferoxamine biosynthesis, lysine => deferoxamine E/B (M01053)

## Enzymes
(EC 1.14.13.-)

## Orthologs
putrescine/cadaverine/1,3-diaminopropane N-hydroxylase (alcA, pubA, K27501)
